Two Main Biosynthesis Pathways Involved in the Synthesis of the Floral Aroma of the Nacional Cocoa Variety
Two Main Biosynthesis Pathways Involved in the Synthesis of the Floral Aroma of the Nacional Cocoa Variety. Kelly Colonges, et al. Front Plant Sci. 2021;12:681979. PMC8498224, F5

Terpene biosynthesis pathway. The schema illustrates the different biosynthesis pathways of compounds belonging to the terpene biosynthesis pathway identified in cocoa. Compounds known to have a floral taste are noted in purple. The blue arrows represent the bridges between the terpene biosynthesis pathway and mevalonate pathways. The names of these other biosynthetic pathways are framed in blue. The black arrows represent the enzymatic actions. The names of the enzymes are indicated (when identified) around these arrows. In green represented the limit of the plastids. In light brown are represented the limits of cytosol.
